Ortholog: CD33 antigen
KEGG ortholog K06473
Symbol: CD33, SIGLEC3

## Pathways
  Hematopoietic cell lineage (map04640)

## Functional classification
  KEGG Orthology (KO) > Brite Hierarchies > Protein families: signaling and cellular processes > CD molecules
  KEGG Orthology (KO) > Brite Hierarchies > Protein families: signaling and cellular processes > Lectins
  CD molecules > Proteins
  Lectins > I-type lectins (Siglecs)

## Genes in model organisms
  Homo sapiens (human): CD33
  Mus musculus (house mouse): Cd33, Siglech
  Rattus norvegicus (rat): Siglech, Cd33

## References
  Simmons D and Seed B. Isolation of a cDNA encoding CD33, a differentiation antigen of myeloid progenitor cells. J Immunol 141:2797-800 (1988) PMID:3139766
  Ulyanova T et al. The sialoadhesin CD33 is a myeloid-specific inhibitory receptor.
